ZDB-PUB-180603-5
Organism: Danio rerio
Type: Gene Ontology causal activity model

Activities:
1. activity of yap1 [PMID 29859190]
   is causally upstream of or within embryonic digestive tract development [PMID 29859190]

2. activity of wwtr1 [PMID  29859190]
   is causally upstream of or within embryonic digestive tract development [PMID 29859190]

Gene products: wwtr1, yap1